BioModels MODEL1112100000: Jönsson2005_WUSCHELexpression_ShootApicalMeristem (part 26 of 29)

Publication: PMID 15961462

This is a Systems Biology Markup Language (SBML) file, generated by MathSBML 2.5.13 (4 May 2006) 13-May-2006 20:05:11.205513. SBML is a form of XML, and most XML files will not display properly in an internet browser. To view the contents of an XML file use the "Page Source" or equivalent button on you browser.

3641. Diffusion of B from Cell 68 to Cell 75: Brusselator Variable B in Cell 68 [Cell 68] => Brusselator Variable B in Cell 75 [Cell 75]
   rate = (B_68 + (-1) * B_75) * Db
3642. Diffusion of B from Cell 68 to Cell 94: Brusselator Variable B in Cell 68 [Cell 68] => Brusselator Variable B in Cell 94 [Cell 94]
   rate = (B_68 + (-1) * B_94) * Db
3643. Diffusion of B from Cell 69 to Cell 86: Brusselator Variable B in Cell 69 [Cell 69] => Brusselator Variable B in Cell 86 [Cell 86]
   rate = (B_69 + (-1) * B_86) * Db
3644. Diffusion of B from Cell 69 to Cell 94: Brusselator Variable B in Cell 69 [Cell 69] => Brusselator Variable B in Cell 94 [Cell 94]
   rate = (B_69 + (-1) * B_94) * Db
3645. Diffusion of B from Cell 69 to Cell 98: Brusselator Variable B in Cell 69 [Cell 69] => Brusselator Variable B in Cell 98 [Cell 98]
   rate = (B_69 + (-1) * B_98) * Db
3646. Diffusion of B from Cell 70 to Cell 74: Brusselator Variable B in Cell 70 [Cell 70] => Brusselator Variable B in Cell 74 [Cell 74]
   rate = (B_70 + (-1) * B_74) * Db
3647. Diffusion of B from Cell 70 to Cell 93: Brusselator Variable B in Cell 70 [Cell 70] => Brusselator Variable B in Cell 93 [Cell 93]
   rate = (B_70 + (-1) * B_93) * Db
3648. Diffusion of B from Cell 70 to Cell 97: Brusselator Variable B in Cell 70 [Cell 70] => Brusselator Variable B in Cell 97 [Cell 97]
   rate = (B_70 + (-1) * B_97) * Db
3649. Diffusion of B from Cell 71 to Cell 79: Brusselator Variable B in Cell 71 [Cell 71] => Brusselator Variable B in Cell 79 [Cell 79]
   rate = (B_71 + (-1) * B_79) * Db
3650. Diffusion of B from Cell 71 to Cell 84: Brusselator Variable B in Cell 71 [Cell 71] => Brusselator Variable B in Cell 84 [Cell 84]
   rate = (B_71 + (-1) * B_84) * Db
3651. Diffusion of B from Cell 72 to Cell 80: Brusselator Variable B in Cell 72 [Cell 72] => Brusselator Variable B in Cell 80 [Cell 80]
   rate = (B_72 + (-1) * B_80) * Db
3652. Diffusion of B from Cell 72 to Cell 84: Brusselator Variable B in Cell 72 [Cell 72] => Brusselator Variable B in Cell 84 [Cell 84]
   rate = (B_72 + (-1) * B_84) * Db
3653. Diffusion of B from Cell 72 to Cell 102: Brusselator Variable B in Cell 72 [Cell 72] => Brusselator Variable B in Cell 102 [Cell 102]
   rate = (B_72 + (-1) * B_102) * Db
3654. Diffusion of B from Cell 73 to Cell 76: Brusselator Variable B in Cell 73 [Cell 73] => Brusselator Variable B in Cell 76 [Cell 76]
   rate = (B_73 + (-1) * B_76) * Db
3655. Diffusion of B from Cell 73 to Cell 77: Brusselator Variable B in Cell 73 [Cell 73] => Brusselator Variable B in Cell 77 [Cell 77]
   rate = (B_73 + (-1) * B_77) * Db
3656. Diffusion of B from Cell 73 to Cell 92: Brusselator Variable B in Cell 73 [Cell 73] => Brusselator Variable B in Cell 92 [Cell 92]
   rate = (B_73 + (-1) * B_92) * Db
3657. Diffusion of B from Cell 74 to Cell 75: Brusselator Variable B in Cell 74 [Cell 74] => Brusselator Variable B in Cell 75 [Cell 75]
   rate = (B_74 + (-1) * B_75) * Db
3658. Diffusion of B from Cell 74 to Cell 90: Brusselator Variable B in Cell 74 [Cell 74] => Brusselator Variable B in Cell 90 [Cell 90]
   rate = (B_74 + (-1) * B_90) * Db
3659. Diffusion of B from Cell 74 to Cell 93: Brusselator Variable B in Cell 74 [Cell 74] => Brusselator Variable B in Cell 93 [Cell 93]
   rate = (B_74 + (-1) * B_93) * Db
3660. Diffusion of B from Cell 75 to Cell 90: Brusselator Variable B in Cell 75 [Cell 75] => Brusselator Variable B in Cell 90 [Cell 90]
   rate = (B_75 + (-1) * B_90) * Db
3661. Diffusion of B from Cell 75 to Cell 94: Brusselator Variable B in Cell 75 [Cell 75] => Brusselator Variable B in Cell 94 [Cell 94]
   rate = (B_75 + (-1) * B_94) * Db
3662. Diffusion of B from Cell 76 to Cell 81: Brusselator Variable B in Cell 76 [Cell 76] => Brusselator Variable B in Cell 81 [Cell 81]
   rate = (B_76 + (-1) * B_81) * Db
3663. Diffusion of B from Cell 76 to Cell 92: Brusselator Variable B in Cell 76 [Cell 76] => Brusselator Variable B in Cell 92 [Cell 92]
   rate = (B_76 + (-1) * B_92) * Db
3664. Diffusion of B from Cell 76 to Cell 95: Brusselator Variable B in Cell 76 [Cell 76] => Brusselator Variable B in Cell 95 [Cell 95]
   rate = (B_76 + (-1) * B_95) * Db
3665. Diffusion of B from Cell 77 to Cell 78: Brusselator Variable B in Cell 77 [Cell 77] => Brusselator Variable B in Cell 78 [Cell 78]
   rate = (B_77 + (-1) * B_78) * Db
3666. Diffusion of B from Cell 77 to Cell 92: Brusselator Variable B in Cell 77 [Cell 77] => Brusselator Variable B in Cell 92 [Cell 92]
   rate = (B_77 + (-1) * B_92) * Db
3667. Diffusion of B from Cell 77 to Cell 103: Brusselator Variable B in Cell 77 [Cell 77] => Brusselator Variable B in Cell 103 [Cell 103]
   rate = (B_77 + (-1) * B_103) * Db
3668. Diffusion of B from Cell 77 to Cell 107: Brusselator Variable B in Cell 77 [Cell 77] => Brusselator Variable B in Cell 107 [Cell 107]
   rate = (B_77 + (-1) * B_107) * Db
3669. Diffusion of B from Cell 78 to Cell 107: Brusselator Variable B in Cell 78 [Cell 78] => Brusselator Variable B in Cell 107 [Cell 107]
   rate = (B_78 + (-1) * B_107) * Db
3670. Diffusion of B from Cell 79 to Cell 84: Brusselator Variable B in Cell 79 [Cell 79] => Brusselator Variable B in Cell 84 [Cell 84]
   rate = (B_79 + (-1) * B_84) * Db
3671. Diffusion of B from Cell 79 to Cell 91: Brusselator Variable B in Cell 79 [Cell 79] => Brusselator Variable B in Cell 91 [Cell 91]
   rate = (B_79 + (-1) * B_91) * Db
3672. Diffusion of B from Cell 79 to Cell 99: Brusselator Variable B in Cell 79 [Cell 79] => Brusselator Variable B in Cell 99 [Cell 99]
   rate = (B_79 + (-1) * B_99) * Db
3673. Diffusion of B from Cell 79 to Cell 101: Brusselator Variable B in Cell 79 [Cell 79] => Brusselator Variable B in Cell 101 [Cell 101]
   rate = (B_79 + (-1) * B_101) * Db
3674. Diffusion of B from Cell 80 to Cell 85: Brusselator Variable B in Cell 80 [Cell 80] => Brusselator Variable B in Cell 85 [Cell 85]
   rate = (B_80 + (-1) * B_85) * Db
3675. Diffusion of B from Cell 80 to Cell 88: Brusselator Variable B in Cell 80 [Cell 80] => Brusselator Variable B in Cell 88 [Cell 88]
   rate = (B_80 + (-1) * B_88) * Db
3676. Diffusion of B from Cell 80 to Cell 102: Brusselator Variable B in Cell 80 [Cell 80] => Brusselator Variable B in Cell 102 [Cell 102]
   rate = (B_80 + (-1) * B_102) * Db
3677. Diffusion of B from Cell 80 to Cell 110: Brusselator Variable B in Cell 80 [Cell 80] => Brusselator Variable B in Cell 110 [Cell 110]
   rate = (B_80 + (-1) * B_110) * Db
3678. Diffusion of B from Cell 81 to Cell 85: Brusselator Variable B in Cell 81 [Cell 81] => Brusselator Variable B in Cell 85 [Cell 85]
   rate = (B_81 + (-1) * B_85) * Db
3679. Diffusion of B from Cell 81 to Cell 95: Brusselator Variable B in Cell 81 [Cell 81] => Brusselator Variable B in Cell 95 [Cell 95]
   rate = (B_81 + (-1) * B_95) * Db
3680. Diffusion of B from Cell 82 to Cell 89: Brusselator Variable B in Cell 82 [Cell 82] => Brusselator Variable B in Cell 89 [Cell 89]
   rate = (B_82 + (-1) * B_89) * Db
3681. Diffusion of B from Cell 82 to Cell 113: Brusselator Variable B in Cell 82 [Cell 82] => Brusselator Variable B in Cell 113 [Cell 113]
   rate = (B_82 + (-1) * B_113) * Db
3682. Diffusion of B from Cell 83 to Cell 87: Brusselator Variable B in Cell 83 [Cell 83] => Brusselator Variable B in Cell 87 [Cell 87]
   rate = (B_83 + (-1) * B_87) * Db
3683. Diffusion of B from Cell 83 to Cell 96: Brusselator Variable B in Cell 83 [Cell 83] => Brusselator Variable B in Cell 96 [Cell 96]
   rate = (B_83 + (-1) * B_96) * Db
3684. Diffusion of B from Cell 83 to Cell 100: Brusselator Variable B in Cell 83 [Cell 83] => Brusselator Variable B in Cell 100 [Cell 100]
   rate = (B_83 + (-1) * B_100) * Db
3685. Diffusion of B from Cell 83 to Cell 123: Brusselator Variable B in Cell 83 [Cell 83] => Brusselator Variable B in Cell 123 [Cell 123]
   rate = (B_83 + (-1) * B_123) * Db
3686. Diffusion of B from Cell 84 to Cell 101: Brusselator Variable B in Cell 84 [Cell 84] => Brusselator Variable B in Cell 101 [Cell 101]
   rate = (B_84 + (-1) * B_101) * Db
3687. Diffusion of B from Cell 84 to Cell 102: Brusselator Variable B in Cell 84 [Cell 84] => Brusselator Variable B in Cell 102 [Cell 102]
   rate = (B_84 + (-1) * B_102) * Db
3688. Diffusion of B from Cell 84 to Cell 109: Brusselator Variable B in Cell 84 [Cell 84] => Brusselator Variable B in Cell 109 [Cell 109]
   rate = (B_84 + (-1) * B_109) * Db
3689. Diffusion of B from Cell 85 to Cell 88: Brusselator Variable B in Cell 85 [Cell 85] => Brusselator Variable B in Cell 88 [Cell 88]
   rate = (B_85 + (-1) * B_88) * Db
3690. Diffusion of B from Cell 85 to Cell 95: Brusselator Variable B in Cell 85 [Cell 85] => Brusselator Variable B in Cell 95 [Cell 95]
   rate = (B_85 + (-1) * B_95) * Db
3691. Diffusion of B from Cell 86 to Cell 91: Brusselator Variable B in Cell 86 [Cell 86] => Brusselator Variable B in Cell 91 [Cell 91]
   rate = (B_86 + (-1) * B_91) * Db
3692. Diffusion of B from Cell 86 to Cell 98: Brusselator Variable B in Cell 86 [Cell 86] => Brusselator Variable B in Cell 98 [Cell 98]
   rate = (B_86 + (-1) * B_98) * Db
3693. Diffusion of B from Cell 86 to Cell 106: Brusselator Variable B in Cell 86 [Cell 86] => Brusselator Variable B in Cell 106 [Cell 106]
   rate = (B_86 + (-1) * B_106) * Db
3694. Diffusion of B from Cell 87 to Cell 100: Brusselator Variable B in Cell 87 [Cell 87] => Brusselator Variable B in Cell 100 [Cell 100]
   rate = (B_87 + (-1) * B_100) * Db
3695. Diffusion of B from Cell 88 to Cell 95: Brusselator Variable B in Cell 88 [Cell 88] => Brusselator Variable B in Cell 95 [Cell 95]
   rate = (B_88 + (-1) * B_95) * Db
3696. Diffusion of B from Cell 88 to Cell 110: Brusselator Variable B in Cell 88 [Cell 88] => Brusselator Variable B in Cell 110 [Cell 110]
   rate = (B_88 + (-1) * B_110) * Db
3697. Diffusion of B from Cell 88 to Cell 112: Brusselator Variable B in Cell 88 [Cell 88] => Brusselator Variable B in Cell 112 [Cell 112]
   rate = (B_88 + (-1) * B_112) * Db
3698. Diffusion of B from Cell 88 to Cell 120: Brusselator Variable B in Cell 88 [Cell 88] => Brusselator Variable B in Cell 120 [Cell 120]
   rate = (B_88 + (-1) * B_120) * Db
3699. Diffusion of B from Cell 89 to Cell 96: Brusselator Variable B in Cell 89 [Cell 89] => Brusselator Variable B in Cell 96 [Cell 96]
   rate = (B_89 + (-1) * B_96) * Db
3700. Diffusion of B from Cell 89 to Cell 113: Brusselator Variable B in Cell 89 [Cell 89] => Brusselator Variable B in Cell 113 [Cell 113]
   rate = (B_89 + (-1) * B_113) * Db
3701. Diffusion of B from Cell 90 to Cell 93: Brusselator Variable B in Cell 90 [Cell 90] => Brusselator Variable B in Cell 93 [Cell 93]
   rate = (B_90 + (-1) * B_93) * Db
3702. Diffusion of B from Cell 90 to Cell 105: Brusselator Variable B in Cell 90 [Cell 90] => Brusselator Variable B in Cell 105 [Cell 105]
   rate = (B_90 + (-1) * B_105) * Db
3703. Diffusion of B from Cell 90 to Cell 108: Brusselator Variable B in Cell 90 [Cell 90] => Brusselator Variable B in Cell 108 [Cell 108]
   rate = (B_90 + (-1) * B_108) * Db
3704. Diffusion of B from Cell 90 to Cell 116: Brusselator Variable B in Cell 90 [Cell 90] => Brusselator Variable B in Cell 116 [Cell 116]
   rate = (B_90 + (-1) * B_116) * Db
3705. Diffusion of B from Cell 91 to Cell 99: Brusselator Variable B in Cell 91 [Cell 91] => Brusselator Variable B in Cell 99 [Cell 99]
   rate = (B_91 + (-1) * B_99) * Db
3706. Diffusion of B from Cell 91 to Cell 106: Brusselator Variable B in Cell 91 [Cell 91] => Brusselator Variable B in Cell 106 [Cell 106]
   rate = (B_91 + (-1) * B_106) * Db
3707. Diffusion of B from Cell 91 to Cell 118: Brusselator Variable B in Cell 91 [Cell 91] => Brusselator Variable B in Cell 118 [Cell 118]
   rate = (B_91 + (-1) * B_118) * Db
3708. Diffusion of B from Cell 92 to Cell 95: Brusselator Variable B in Cell 92 [Cell 92] => Brusselator Variable B in Cell 95 [Cell 95]
   rate = (B_92 + (-1) * B_95) * Db
3709. Diffusion of B from Cell 92 to Cell 103: Brusselator Variable B in Cell 92 [Cell 92] => Brusselator Variable B in Cell 103 [Cell 103]
   rate = (B_92 + (-1) * B_103) * Db
3710. Diffusion of B from Cell 92 to Cell 111: Brusselator Variable B in Cell 92 [Cell 92] => Brusselator Variable B in Cell 111 [Cell 111]
   rate = (B_92 + (-1) * B_111) * Db
3711. Diffusion of B from Cell 93 to Cell 97: Brusselator Variable B in Cell 93 [Cell 93] => Brusselator Variable B in Cell 97 [Cell 97]
   rate = (B_93 + (-1) * B_97) * Db
3712. Diffusion of B from Cell 93 to Cell 104: Brusselator Variable B in Cell 93 [Cell 93] => Brusselator Variable B in Cell 104 [Cell 104]
   rate = (B_93 + (-1) * B_104) * Db
3713. Diffusion of B from Cell 93 to Cell 105: Brusselator Variable B in Cell 93 [Cell 93] => Brusselator Variable B in Cell 105 [Cell 105]
   rate = (B_93 + (-1) * B_105) * Db
3714. Diffusion of B from Cell 93 to Cell 115: Brusselator Variable B in Cell 93 [Cell 93] => Brusselator Variable B in Cell 115 [Cell 115]
   rate = (B_93 + (-1) * B_115) * Db
3715. Diffusion of B from Cell 94 to Cell 98: Brusselator Variable B in Cell 94 [Cell 94] => Brusselator Variable B in Cell 98 [Cell 98]
   rate = (B_94 + (-1) * B_98) * Db
3716. Diffusion of B from Cell 94 to Cell 108: Brusselator Variable B in Cell 94 [Cell 94] => Brusselator Variable B in Cell 108 [Cell 108]
   rate = (B_94 + (-1) * B_108) * Db
3717. Diffusion of B from Cell 94 to Cell 117: Brusselator Variable B in Cell 94 [Cell 94] => Brusselator Variable B in Cell 117 [Cell 117]
   rate = (B_94 + (-1) * B_117) * Db
3718. Diffusion of B from Cell 95 to Cell 111: Brusselator Variable B in Cell 95 [Cell 95] => Brusselator Variable B in Cell 111 [Cell 111]
   rate = (B_95 + (-1) * B_111) * Db
3719. Diffusion of B from Cell 95 to Cell 120: Brusselator Variable B in Cell 95 [Cell 95] => Brusselator Variable B in Cell 120 [Cell 120]
   rate = (B_95 + (-1) * B_120) * Db
3720. Diffusion of B from Cell 95 to Cell 121: Brusselator Variable B in Cell 95 [Cell 95] => Brusselator Variable B in Cell 121 [Cell 121]
   rate = (B_95 + (-1) * B_121) * Db
3721. Diffusion of B from Cell 96 to Cell 113: Brusselator Variable B in Cell 96 [Cell 96] => Brusselator Variable B in Cell 113 [Cell 113]
   rate = (B_96 + (-1) * B_113) * Db
3722. Diffusion of B from Cell 96 to Cell 123: Brusselator Variable B in Cell 96 [Cell 96] => Brusselator Variable B in Cell 123 [Cell 123]
   rate = (B_96 + (-1) * B_123) * Db
3723. Diffusion of B from Cell 96 to Cell 127: Brusselator Variable B in Cell 96 [Cell 96] => Brusselator Variable B in Cell 127 [Cell 127]
   rate = (B_96 + (-1) * B_127) * Db
3724. Diffusion of B from Cell 97 to Cell 100: Brusselator Variable B in Cell 97 [Cell 97] => Brusselator Variable B in Cell 100 [Cell 100]
   rate = (B_97 + (-1) * B_100) * Db
3725. Diffusion of B from Cell 97 to Cell 104: Brusselator Variable B in Cell 97 [Cell 97] => Brusselator Variable B in Cell 104 [Cell 104]
   rate = (B_97 + (-1) * B_104) * Db
3726. Diffusion of B from Cell 97 to Cell 124: Brusselator Variable B in Cell 97 [Cell 97] => Brusselator Variable B in Cell 124 [Cell 124]
   rate = (B_97 + (-1) * B_124) * Db
3727. Diffusion of B from Cell 98 to Cell 106: Brusselator Variable B in Cell 98 [Cell 98] => Brusselator Variable B in Cell 106 [Cell 106]
   rate = (B_98 + (-1) * B_106) * Db
3728. Diffusion of B from Cell 98 to Cell 117: Brusselator Variable B in Cell 98 [Cell 98] => Brusselator Variable B in Cell 117 [Cell 117]
   rate = (B_98 + (-1) * B_117) * Db
3729. Diffusion of B from Cell 98 to Cell 125: Brusselator Variable B in Cell 98 [Cell 98] => Brusselator Variable B in Cell 125 [Cell 125]
   rate = (B_98 + (-1) * B_125) * Db
3730. Diffusion of B from Cell 99 to Cell 101: Brusselator Variable B in Cell 99 [Cell 99] => Brusselator Variable B in Cell 101 [Cell 101]
   rate = (B_99 + (-1) * B_101) * Db
3731. Diffusion of B from Cell 99 to Cell 118: Brusselator Variable B in Cell 99 [Cell 99] => Brusselator Variable B in Cell 118 [Cell 118]
   rate = (B_99 + (-1) * B_118) * Db
3732. Diffusion of B from Cell 99 to Cell 119: Brusselator Variable B in Cell 99 [Cell 99] => Brusselator Variable B in Cell 119 [Cell 119]
   rate = (B_99 + (-1) * B_119) * Db
3733. Diffusion of B from Cell 100 to Cell 114: Brusselator Variable B in Cell 100 [Cell 100] => Brusselator Variable B in Cell 114 [Cell 114]
   rate = (B_100 + (-1) * B_114) * Db
3734. Diffusion of B from Cell 100 to Cell 123: Brusselator Variable B in Cell 100 [Cell 100] => Brusselator Variable B in Cell 123 [Cell 123]
   rate = (B_100 + (-1) * B_123) * Db
3735. Diffusion of B from Cell 100 to Cell 124: Brusselator Variable B in Cell 100 [Cell 100] => Brusselator Variable B in Cell 124 [Cell 124]
   rate = (B_100 + (-1) * B_124) * Db
3736. Diffusion of B from Cell 100 to Cell 132: Brusselator Variable B in Cell 100 [Cell 100] => Brusselator Variable B in Cell 132 [Cell 132]
   rate = (B_100 + (-1) * B_132) * Db
3737. Diffusion of B from Cell 101 to Cell 109: Brusselator Variable B in Cell 101 [Cell 101] => Brusselator Variable B in Cell 109 [Cell 109]
   rate = (B_101 + (-1) * B_109) * Db
3738. Diffusion of B from Cell 101 to Cell 119: Brusselator Variable B in Cell 101 [Cell 101] => Brusselator Variable B in Cell 119 [Cell 119]
   rate = (B_101 + (-1) * B_119) * Db
3739. Diffusion of B from Cell 101 to Cell 131: Brusselator Variable B in Cell 101 [Cell 101] => Brusselator Variable B in Cell 131 [Cell 131]
   rate = (B_101 + (-1) * B_131) * Db
3740. Diffusion of B from Cell 102 to Cell 109: Brusselator Variable B in Cell 102 [Cell 102] => Brusselator Variable B in Cell 109 [Cell 109]
   rate = (B_102 + (-1) * B_109) * Db
3741. Diffusion of B from Cell 102 to Cell 110: Brusselator Variable B in Cell 102 [Cell 102] => Brusselator Variable B in Cell 110 [Cell 110]
   rate = (B_102 + (-1) * B_110) * Db
3742. Diffusion of B from Cell 102 to Cell 129: Brusselator Variable B in Cell 102 [Cell 102] => Brusselator Variable B in Cell 129 [Cell 129]
   rate = (B_102 + (-1) * B_129) * Db
3743. Diffusion of B from Cell 103 to Cell 107: Brusselator Variable B in Cell 103 [Cell 103] => Brusselator Variable B in Cell 107 [Cell 107]
   rate = (B_103 + (-1) * B_107) * Db
3744. Diffusion of B from Cell 103 to Cell 111: Brusselator Variable B in Cell 103 [Cell 103] => Brusselator Variable B in Cell 111 [Cell 111]
   rate = (B_103 + (-1) * B_111) * Db
3745. Diffusion of B from Cell 103 to Cell 136: Brusselator Variable B in Cell 103 [Cell 103] => Brusselator Variable B in Cell 136 [Cell 136]
   rate = (B_103 + (-1) * B_136) * Db
3746. Diffusion of B from Cell 103 to Cell 137: Brusselator Variable B in Cell 103 [Cell 103] => Brusselator Variable B in Cell 137 [Cell 137]
   rate = (B_103 + (-1) * B_137) * Db
3747. Diffusion of B from Cell 104 to Cell 115: Brusselator Variable B in Cell 104 [Cell 104] => Brusselator Variable B in Cell 115 [Cell 115]
   rate = (B_104 + (-1) * B_115) * Db
3748. Diffusion of B from Cell 104 to Cell 124: Brusselator Variable B in Cell 104 [Cell 104] => Brusselator Variable B in Cell 124 [Cell 124]
   rate = (B_104 + (-1) * B_124) * Db
3749. Diffusion of B from Cell 104 to Cell 128: Brusselator Variable B in Cell 104 [Cell 104] => Brusselator Variable B in Cell 128 [Cell 128]
   rate = (B_104 + (-1) * B_128) * Db
3750. Diffusion of B from Cell 104 to Cell 130: Brusselator Variable B in Cell 104 [Cell 104] => Brusselator Variable B in Cell 130 [Cell 130]
   rate = (B_104 + (-1) * B_130) * Db
3751. Diffusion of B from Cell 105 to Cell 115: Brusselator Variable B in Cell 105 [Cell 105] => Brusselator Variable B in Cell 115 [Cell 115]
   rate = (B_105 + (-1) * B_115) * Db
3752. Diffusion of B from Cell 105 to Cell 116: Brusselator Variable B in Cell 105 [Cell 105] => Brusselator Variable B in Cell 116 [Cell 116]
   rate = (B_105 + (-1) * B_116) * Db
3753. Diffusion of B from Cell 106 to Cell 118: Brusselator Variable B in Cell 106 [Cell 106] => Brusselator Variable B in Cell 118 [Cell 118]
   rate = (B_106 + (-1) * B_118) * Db
3754. Diffusion of B from Cell 106 to Cell 125: Brusselator Variable B in Cell 106 [Cell 106] => Brusselator Variable B in Cell 125 [Cell 125]
   rate = (B_106 + (-1) * B_125) * Db
3755. Diffusion of B from Cell 107 to Cell 122: Brusselator Variable B in Cell 107 [Cell 107] => Brusselator Variable B in Cell 122 [Cell 122]
   rate = (B_107 + (-1) * B_122) * Db
3756. Diffusion of B from Cell 107 to Cell 137: Brusselator Variable B in Cell 107 [Cell 107] => Brusselator Variable B in Cell 137 [Cell 137]
   rate = (B_107 + (-1) * B_137) * Db
3757. Diffusion of B from Cell 108 to Cell 116: Brusselator Variable B in Cell 108 [Cell 108] => Brusselator Variable B in Cell 116 [Cell 116]
   rate = (B_108 + (-1) * B_116) * Db
3758. Diffusion of B from Cell 108 to Cell 117: Brusselator Variable B in Cell 108 [Cell 108] => Brusselator Variable B in Cell 117 [Cell 117]
   rate = (B_108 + (-1) * B_117) * Db
3759. Diffusion of B from Cell 109 to Cell 129: Brusselator Variable B in Cell 109 [Cell 109] => Brusselator Variable B in Cell 129 [Cell 129]
   rate = (B_109 + (-1) * B_129) * Db
3760. Diffusion of B from Cell 109 to Cell 131: Brusselator Variable B in Cell 109 [Cell 109] => Brusselator Variable B in Cell 131 [Cell 131]
   rate = (B_109 + (-1) * B_131) * Db
3761. Diffusion of B from Cell 110 to Cell 112: Brusselator Variable B in Cell 110 [Cell 110] => Brusselator Variable B in Cell 112 [Cell 112]
   rate = (B_110 + (-1) * B_112) * Db
3762. Diffusion of B from Cell 110 to Cell 129: Brusselator Variable B in Cell 110 [Cell 110] => Brusselator Variable B in Cell 129 [Cell 129]
   rate = (B_110 + (-1) * B_129) * Db
3763. Diffusion of B from Cell 111 to Cell 121: Brusselator Variable B in Cell 111 [Cell 111] => Brusselator Variable B in Cell 121 [Cell 121]
   rate = (B_111 + (-1) * B_121) * Db
3764. Diffusion of B from Cell 111 to Cell 136: Brusselator Variable B in Cell 111 [Cell 111] => Brusselator Variable B in Cell 136 [Cell 136]
   rate = (B_111 + (-1) * B_136) * Db
3765. Diffusion of B from Cell 112 to Cell 120: Brusselator Variable B in Cell 112 [Cell 112] => Brusselator Variable B in Cell 120 [Cell 120]
   rate = (B_112 + (-1) * B_120) * Db
3766. Diffusion of B from Cell 112 to Cell 129: Brusselator Variable B in Cell 112 [Cell 112] => Brusselator Variable B in Cell 129 [Cell 129]
   rate = (B_112 + (-1) * B_129) * Db
3767. Diffusion of B from Cell 112 to Cell 144: Brusselator Variable B in Cell 112 [Cell 112] => Brusselator Variable B in Cell 144 [Cell 144]
   rate = (B_112 + (-1) * B_144) * Db
3768. Diffusion of B from Cell 112 to Cell 149: Brusselator Variable B in Cell 112 [Cell 112] => Brusselator Variable B in Cell 149 [Cell 149]
   rate = (B_112 + (-1) * B_149) * Db
3769. Diffusion of B from Cell 113 to Cell 127: Brusselator Variable B in Cell 113 [Cell 113] => Brusselator Variable B in Cell 127 [Cell 127]
   rate = (B_113 + (-1) * B_127) * Db
3770. Diffusion of B from Cell 113 to Cell 134: Brusselator Variable B in Cell 113 [Cell 113] => Brusselator Variable B in Cell 134 [Cell 134]
   rate = (B_113 + (-1) * B_134) * Db
3771. Diffusion of B from Cell 114 to Cell 124: Brusselator Variable B in Cell 114 [Cell 114] => Brusselator Variable B in Cell 124 [Cell 124]
   rate = (B_114 + (-1) * B_124) * Db
3772. Diffusion of B from Cell 114 to Cell 132: Brusselator Variable B in Cell 114 [Cell 114] => Brusselator Variable B in Cell 132 [Cell 132]
   rate = (B_114 + (-1) * B_132) * Db
3773. Diffusion of B from Cell 114 to Cell 145: Brusselator Variable B in Cell 114 [Cell 114] => Brusselator Variable B in Cell 145 [Cell 145]
   rate = (B_114 + (-1) * B_145) * Db
3774. Diffusion of B from Cell 115 to Cell 116: Brusselator Variable B in Cell 115 [Cell 115] => Brusselator Variable B in Cell 116 [Cell 116]
   rate = (B_115 + (-1) * B_116) * Db
3775. Diffusion of B from Cell 115 to Cell 130: Brusselator Variable B in Cell 115 [Cell 115] => Brusselator Variable B in Cell 130 [Cell 130]
   rate = (B_115 + (-1) * B_130) * Db
3776. Diffusion of B from Cell 115 to Cell 142: Brusselator Variable B in Cell 115 [Cell 115] => Brusselator Variable B in Cell 142 [Cell 142]
   rate = (B_115 + (-1) * B_142) * Db
3777. Diffusion of B from Cell 116 to Cell 117: Brusselator Variable B in Cell 116 [Cell 116] => Brusselator Variable B in Cell 117 [Cell 117]
   rate = (B_116 + (-1) * B_117) * Db
3778. Diffusion of B from Cell 116 to Cell 143: Brusselator Variable B in Cell 116 [Cell 116] => Brusselator Variable B in Cell 143 [Cell 143]
   rate = (B_116 + (-1) * B_143) * Db
3779. Diffusion of B from Cell 117 to Cell 125: Brusselator Variable B in Cell 117 [Cell 117] => Brusselator Variable B in Cell 125 [Cell 125]
   rate = (B_117 + (-1) * B_125) * Db
3780. Diffusion of B from Cell 117 to Cell 143: Brusselator Variable B in Cell 117 [Cell 117] => Brusselator Variable B in Cell 143 [Cell 143]
   rate = (B_117 + (-1) * B_143) * Db
3781. Diffusion of B from Cell 117 to Cell 154: Brusselator Variable B in Cell 117 [Cell 117] => Brusselator Variable B in Cell 154 [Cell 154]
   rate = (B_117 + (-1) * B_154) * Db
3782. Diffusion of B from Cell 118 to Cell 119: Brusselator Variable B in Cell 118 [Cell 118] => Brusselator Variable B in Cell 119 [Cell 119]
   rate = (B_118 + (-1) * B_119) * Db
3783. Diffusion of B from Cell 118 to Cell 125: Brusselator Variable B in Cell 118 [Cell 118] => Brusselator Variable B in Cell 125 [Cell 125]
   rate = (B_118 + (-1) * B_125) * Db
3784. Diffusion of B from Cell 118 to Cell 135: Brusselator Variable B in Cell 118 [Cell 118] => Brusselator Variable B in Cell 135 [Cell 135]
   rate = (B_118 + (-1) * B_135) * Db
3785. Diffusion of B from Cell 119 to Cell 131: Brusselator Variable B in Cell 119 [Cell 119] => Brusselator Variable B in Cell 131 [Cell 131]
   rate = (B_119 + (-1) * B_131) * Db
3786. Diffusion of B from Cell 119 to Cell 135: Brusselator Variable B in Cell 119 [Cell 119] => Brusselator Variable B in Cell 135 [Cell 135]
   rate = (B_119 + (-1) * B_135) * Db
3787. Diffusion of B from Cell 120 to Cell 121: Brusselator Variable B in Cell 120 [Cell 120] => Brusselator Variable B in Cell 121 [Cell 121]
   rate = (B_120 + (-1) * B_121) * Db
3788. Diffusion of B from Cell 120 to Cell 126: Brusselator Variable B in Cell 120 [Cell 120] => Brusselator Variable B in Cell 126 [Cell 126]
   rate = (B_120 + (-1) * B_126) * Db
3789. Diffusion of B from Cell 120 to Cell 149: Brusselator Variable B in Cell 120 [Cell 120] => Brusselator Variable B in Cell 149 [Cell 149]
   rate = (B_120 + (-1) * B_149) * Db
3790. Diffusion of B from Cell 121 to Cell 126: Brusselator Variable B in Cell 121 [Cell 121] => Brusselator Variable B in Cell 126 [Cell 126]
   rate = (B_121 + (-1) * B_126) * Db
3791. Diffusion of B from Cell 121 to Cell 136: Brusselator Variable B in Cell 121 [Cell 121] => Brusselator Variable B in Cell 136 [Cell 136]
   rate = (B_121 + (-1) * B_136) * Db
3792. Diffusion of B from Cell 121 to Cell 138: Brusselator Variable B in Cell 121 [Cell 121] => Brusselator Variable B in Cell 138 [Cell 138]
   rate = (B_121 + (-1) * B_138) * Db
3793. Diffusion of B from Cell 121 to Cell 139: Brusselator Variable B in Cell 121 [Cell 121] => Brusselator Variable B in Cell 139 [Cell 139]
   rate = (B_121 + (-1) * B_139) * Db
3794. Diffusion of B from Cell 122 to Cell 137: Brusselator Variable B in Cell 122 [Cell 122] => Brusselator Variable B in Cell 137 [Cell 137]
   rate = (B_122 + (-1) * B_137) * Db
3795. Diffusion of B from Cell 122 to Cell 150: Brusselator Variable B in Cell 122 [Cell 122] => Brusselator Variable B in Cell 150 [Cell 150]
   rate = (B_122 + (-1) * B_150) * Db
3796. Diffusion of B from Cell 123 to Cell 127: Brusselator Variable B in Cell 123 [Cell 123] => Brusselator Variable B in Cell 127 [Cell 127]
   rate = (B_123 + (-1) * B_127) * Db
3797. Diffusion of B from Cell 123 to Cell 132: Brusselator Variable B in Cell 123 [Cell 123] => Brusselator Variable B in Cell 132 [Cell 132]
   rate = (B_123 + (-1) * B_132) * Db
3798. Diffusion of B from Cell 123 to Cell 141: Brusselator Variable B in Cell 123 [Cell 123] => Brusselator Variable B in Cell 141 [Cell 141]
   rate = (B_123 + (-1) * B_141) * Db
3799. Diffusion of B from Cell 124 to Cell 128: Brusselator Variable B in Cell 124 [Cell 124] => Brusselator Variable B in Cell 128 [Cell 128]
   rate = (B_124 + (-1) * B_128) * Db
3800. Diffusion of B from Cell 124 to Cell 140: Brusselator Variable B in Cell 124 [Cell 124] => Brusselator Variable B in Cell 140 [Cell 140]
   rate = (B_124 + (-1) * B_140) * Db
3801. Diffusion of B from Cell 124 to Cell 145: Brusselator Variable B in Cell 124 [Cell 124] => Brusselator Variable B in Cell 145 [Cell 145]
   rate = (B_124 + (-1) * B_145) * Db
3802. Diffusion of B from Cell 125 to Cell 135: Brusselator Variable B in Cell 125 [Cell 125] => Brusselator Variable B in Cell 135 [Cell 135]
   rate = (B_125 + (-1) * B_135) * Db
3803. Diffusion of B from Cell 125 to Cell 154: Brusselator Variable B in Cell 125 [Cell 125] => Brusselator Variable B in Cell 154 [Cell 154]
   rate = (B_125 + (-1) * B_154) * Db
3804. Diffusion of B from Cell 125 to Cell 155: Brusselator Variable B in Cell 125 [Cell 125] => Brusselator Variable B in Cell 155 [Cell 155]
   rate = (B_125 + (-1) * B_155) * Db
3805. Diffusion of B from Cell 125 to Cell 162: Brusselator Variable B in Cell 125 [Cell 125] => Brusselator Variable B in Cell 162 [Cell 162]
   rate = (B_125 + (-1) * B_162) * Db
3806. Diffusion of B from Cell 126 to Cell 138: Brusselator Variable B in Cell 126 [Cell 126] => Brusselator Variable B in Cell 138 [Cell 138]
   rate = (B_126 + (-1) * B_138) * Db
3807. Diffusion of B from Cell 126 to Cell 149: Brusselator Variable B in Cell 126 [Cell 126] => Brusselator Variable B in Cell 149 [Cell 149]
   rate = (B_126 + (-1) * B_149) * Db